luteolinidin 5-O-glucoside biosynthesis (MetaCyc pathway; reactions matched in BKMS-react)

1. (2S)-eriodictyol + NADPH = luteoforol + NADP+
   enzyme: dihydroflavonol 4-reductase (EC 1.1.1.219) [Arabidopsis thaliana DFRA]; flavanone 4-reductase (EC 1.1.1.234) [Arabidopsis thaliana DFRA]
   note: flavanone 4-reductase   dihydroflavonol 4-reductase; natural substrates
   ids: KEGG R04901; MetaCyc RXN-14422; BRENDA BS187860
2. luteoforol + dioxygen + 2-oxoglutarate + H+ = luteolinidin + succinate + CO2 + H2O
   enzyme:  (EC 1.14.20)
   note: natural substrates
   ids: MetaCyc RXN-14423
3. UDP-alpha-D-glucose + luteolinidin = luteolinidin 5-O-beta-D-glucoside + UDP + H+
   enzyme:  (EC 2.4.1)
   note: natural substrates
   ids: MetaCyc RXN-14424
Gene names in square brackets are Swiss-Prot proteins with that EC number.